HBEGF: pathway-derived functional interactions
Reactome functional interaction network. Organism: Homo sapiens.

HBEGF acts on [activation, same complex, shared input] GRB2.
HBEGF acts on [activation] STAT5A.
HBEGF acts on [catalysis, inhibition, same complex, shared input] ERBB2.
HBEGF acts on [catalysis, same complex, shared input] ERBB4, RPS27A, SPRY1, SPRY2, UBA52, UBB, UBC.
HBEGF acts on [catalysis] CSK, HIF1A, HRAS, KRAS, NRAS, PAG1, PXN.
HBEGF acts on and is acted on by [activation, catalysis, same complex, shared input] EGFR.
HBEGF acts on and is acted on by [activation, same complex, shared input] SHC1.
HBEGF acts on and is acted on by [catalysis] SRC.
HBEGF is acted on by [activation] AAMP, ESR1, FAM83B, HSP90AB1, IGF1R, IL1RAP, IL1RL1, IL33, IRAK1, IRAK4, MMP2, MMP9, MYD88, S1PR3, TRAF6, TXNRD1.
HBEGF is acted on by [catalysis] ADAM17, MMP3, PTPN3.
HBEGF is acted on by [expression control] ETS2.
HBEGF is functionally linked, without direction, to [activation, inhibition, shared input] HSP90AA1.
HBEGF is functionally linked, without direction, to [catalysis, inhibition] PTPN12.
HBEGF is functionally linked, without direction, to [same complex, shared input] AAK1, ACTR2, ACTR3, AMPH, AP2A1, AP2A2, AP2B1, AP2M1, AP2S1, ARHGEF7, ARPC1A, ARPC2, ARPC3, ARPC4, ARPC5, BIN1, CBL, CD9, CDC42, CLTA, CLTB, CLTC, CLTCL1, CTTN, DIAPH1, DNAJC6, DNM2, EGF, EPN1, EPN2, EPS15, EPS15L1, ERBB3, FCHO1, FCHO2, FNBP1, FNBP1L, GAB1, GAK, GAPVD1, GPNMB, HGS, HIP1, HIP1R, HSPA8, ITSN1, JAK2, LRRK2, MATK, MEMO1, NECAP1, NRG1, NRG2, OCRL, PACSIN2, PIK3C2A, PIK3CA, PIK3R1, PLCG1, PRL, PRLR, PTK2, PTK6, PTPN11, RAB5A, REPS1, RHOA, SGIP1, SH3GL2, SH3KBP1, SNX9, SOS1, STAM, STAM2, SYNJ1, SYNJ2, TRIP10, WASL.
HBEGF is functionally linked, without direction, to [same complex] REPS2.
HBEGF is functionally linked, without direction, to [same reaction] ELK1, SRF.
HBEGF is functionally linked, without direction, to [shared input] BTC, EREG, NRG4.
HBEGF is inhibited by (-) [inhibition, shared input] CDC37, ERBIN.
HBEGF is inhibited by (-) [inhibition] LRIG1, PTPRK.